4-hydroxy-3-(hydroxymethyl)-2-butenenitrile (cpd46504) in ModelSEED biochemistry

formula C5H7NO2, charge 0, mass 113.116; SMILES N#CC=C(CO)CO; InChIKey DIBCQZAAUOUKOX-UHFFFAOYSA-N

Synonyms: 1-cyano-2-hydroxymethylprop-1-ene-3-ol; 4-hydroxy-3-(hydroxymethyl)but-2-enenitrile

MetaCyc CPD-22485

Formed in:
- O2 + Reduced flavin + (Z)-4-hydroxy-3-methylbut-2-enenitrile <=> H2O + H+ + Flavin + 4-hydroxy-3-(hydroxymethyl)-2-butenenitrile (rxn57368)
- 3 O2 + 3-Methylbutyraldehyde oxime + 3 Reduced flavin <=> 5 H2O + 3 H+ + 3 Flavin + 4-hydroxy-3-(hydroxymethyl)-2-butenenitrile (rxn58808)
Consumed in:
- UDP-glucose + 4-hydroxy-3-(hydroxymethyl)-2-butenenitrile <=> UDP + H+ + sutherlandin (rxn58134)